# E1A/CREB-binding protein
KEGG ortholog K04498
Symbol: EP300, CREBBP, KAT3
EC: 2.3.1.48

Pathways
- Polycomb repressive complex (map03083)
- Viral life cycle - HIV-1 (map03250)
- cAMP signaling pathway (map04024)
- HIF-1 signaling pathway (map04066)
- FoxO signaling pathway (map04068)
- Cell cycle (map04110)
- Wnt signaling pathway (map04310)
- Notch signaling pathway (map04330)
- TGF-beta signaling pathway (map04350)
- Cadherin signaling (map04519)
- Adherens junction (map04520)
- JAK-STAT signaling pathway (map04630)
- Long-term potentiation (map04720)
- map04900 (map04900)
- Melanogenesis (map04916)
- Thyroid hormone signaling pathway (map04919)
- Glucagon signaling pathway (map04922)
- Growth hormone synthesis, secretion and action (map04935)
- Huntington disease (map05016)
- Tuberculosis (map05152)
- Hepatitis B (map05161)
- Influenza A (map05164)
- Human papillomavirus infection (map05165)
- Human T-cell leukemia virus 1 infection (map05166)
- Kaposi sarcoma-associated herpesvirus infection (map05167)
- Pathways in cancer (map05200)
- Viral carcinogenesis (map05203)
- MicroRNAs in cancer (map05206)
- Renal cell carcinoma (map05211)
- Prostate cancer (map05215)

Diseases
- Colorectal cancer (H00020)
- Rubinstein-Taybi syndrome (H00504)
- Follicular lymphoma (H01613)
- Diffuse large B-cell lymphoma, not otherwise specified (H02434)
- Menke-Hennekam syndrome (H02650)

Functional classification
- KEGG Orthology (KO) > Brite Hierarchies > Protein families: genetic information processing > Transcription factors
- KEGG Orthology (KO) > Brite Hierarchies > Protein families: genetic information processing > Chromosome and associated proteins
- KEGG Orthology (KO) > Brite Hierarchies > Protein families: genetic information processing > Mitochondrial biogenesis
- Enzymes > 2. Transferases > 2.3  Acyltransferases > 2.3.1  Transferring groups other than aminoacyl groups > 2.3.1.48  histone acetyltransferase
- Transcription factors > Eukaryotic type > Other transcription factors > Pocket domain CBP
- Chromosome and associated proteins > Eukaryotic type > Histone modification proteins > HATs (histone acetyltransferases)
- Mitochondrial biogenesis > Mitochondrial quality control factors > Regulator of mitochondrial biogenesis > Coactivators

Genes in model organisms
- Homo sapiens (human): CREBBP, EP300
- Mus musculus (house mouse): Crebbp, Ep300
- Drosophila melanogaster (fruit fly): nej
- Caenorhabditis elegans (nematode): cbp-1
- Arabidopsis thaliana (thale cress): HAC12, HAC4, HAC2, HAC1, HAC5
- Rattus norvegicus (rat): Ep300, Crebbp
- Danio rerio (zebrafish): ep300a, ep300b, crebbpa, crebbpb
- Oryza sativa japonica (Japanese rice): 4326755, 4328238, P0018H04.4

Cross-references
- GO: 0004402

References
- Braganca J et al. Physical and functional interactions among AP-2 transcription factors, p300/CREB-binding protein, and CITED2. J Biol Chem 278:16021-9 (2003) doi:10.1074/jbc.M208144200
- Eckner R et al. Molecular cloning and functional analysis of the adenovirus E1A-associated 300-kD protein (p300) reveals a protein with properties of a transcriptional adaptor. Genes Dev 8:869-84 (1994) PMID:7523245
